EC 3.4.14.5: dipeptidyl-peptidase IV (BRENDA) (part 10 of 33)
Reaction: release of an N-terminal dipeptide, Xaa-Yaa-/-Zaa-, from a polypeptide, preferentially when Yaa is Pro, provided Zaa is neither Pro nor hydroxyproline
Inhibitors (-) in Homo sapiens: vildagliptin (i.e. 1-[[(3-hydroxy-1-adamantyl)amino]acetyl]-2-cyano-(S)-pyrrolidine) [Lee 2008]; alogliptin (competitive and reversible inhibitor) [Ahren 2008a]; saxagliptin (BMS-477118, competitive and reversible inhibitor) [Ahren 2008a]; sitagliptin (MK-0431 or Januvia, competitive and reversible inhibitor) [Ahren 2008a]; vildagliptin (LAF237 or Galvus, competitive and reversible inhibitor) [Ahren 2008a]; linagliptin [Gallwitz 2008]; saxagliptin (highly selective dipeptidyl peptidase-IV inhibitor for the treatment of type 2 diabetes, synonyms are BMS-477118, Onglyza, and saxagliptin hydrate, saxagliptin is 400fold and 75fold more potent against DPP-IV than DPP-8 or DPP-9 respectively, DPP-IV is inhibited dose-dependently, with maximal inhibition at 150 mg/day) [Gallwitz 2008]; vildagliptin (more than 90% inhibition within 30 min of administration of vildagliptin and glyburide, while glyburide alone has no effect on DPP-4 activity) [Serra 2008]; vildagliptin (potent, selective DPP-4 inhibitor) [Boschmann 2009]; isoleucine thiazolidide [Forssmann 2008]; H-(S)-alaninyl-(R)-boro-proline [Connolly 2008]; H-(S)-Glu-(R)-boro-alanine [Connolly 2008]; H-(S)-glutaminyl-(R)-boro-alanine [Connolly 2008]; H-(S)-glutamyl-(R)-boro-proline [Connolly 2008]; H-(S)-valinyl-(R)-boro-alanine [Connolly 2008]; H-(S)-valinyl-(R)-boro-proline [Connolly 2008]; H-glycyl-(R)-boro-proline [Connolly 2008]; N-acetyl-(S)-valinyl-(R)-boro-proline [Connolly 2008]; BI 1356 (proposed trade name ONDERO, exhibits a prominent concentration-dependent plasma protein binding due to a saturable high affinity binding to the DPP-4 target in plasma) [Fuchs 2009]; BI 1356 (competitive inhibitor, i.e. (R)-8-(3-amino-piperidin-1-yl)-7-but-2-ynyl-3-methyl-1-(4-methyl-quinazolin-2-ylmethyl)-3,7-dihydro-purine-2,6-dione, proposed trade name Ondero, BI 1356 is more than 10000fold selective for DPP-4 than DPP-8, DPP-9, aminopeptidases N and P, prolyloligopeptidase, trypsin, plasmin, and thrombin and is 90-fold more selective than for fibroblast activation protein in vitro) [Thomas 2008]; Lys[Z(NO2)]-pyrrolidide [Kuehlmann 2009]; sitagliptin (trade name Januvia) [Yilmaz 2009]; vildagliptin (trade name Galvus) [Yilmaz 2009]; ASP8497 (potent, selective, and competitive dipeptidyl peptidase-IV inhibitor with antihyperglycemic activity, i.e. (2S,4S)-4-fluoro-1-([[4-methyl-1-(methylsulfonyl)piperidin-4-yl]amino]acetyl)pyrrolidine-2-carbonitrile monofumarate) [Someya 2008]; vildagliptin (LAF237, 1-[[3-hydroxy-1-adamantyl]amino]acetyl-2-cyano-(S)-pyrrolidine) [Someya 2008]
Inhibitors (-) in Homo sapiens: sitagliptin (MK-0431, trade name Januvia, 100 mg sitagliptin inhibits plasma DPP-4 activity for more than 16 hours after a single administration) [Ahren 2008b]; vildagliptin (LAF237, trade name Galvus, 100 mg vildagliptin inhibits plasma DPP-4 activity for more than 16 hours after a single administration) [Ahren 2008b]; (3R)-3-amino-1-[(2S)-2-([[2-(trifluoromethyl)pyrimidin-4-yl]oxy]methyl)pyrrolidin-1-yl]-4-(2,4,5-trifluorophenyl)butan-1-one [Nordhoff 2009b]; (3R)-3-amino-1-[(2S)-2-([[4-(trifluoromethyl)pyrimidin-2-yl]amino]methyl)pyrrolidin-1-yl]-4-(2,4,5-trifluorophenyl)butan-1-one [Nordhoff 2009b]; (3R)-3-amino-1-[(2S)-2-([[6-(trifluoromethyl)pyridin-3-yl]amino]methyl)pyrrolidin-1-yl]-4-(2,4,5-trifluorophenyl)butan-1-one [Nordhoff 2009b]; (3R)-3-amino-1-[(2S)-2-[(cyclopropylmethoxy)methyl]pyrrolidin-1-yl]-4-(2,4,5-trifluorophenyl)butan-1-one [Nordhoff 2009b]; (3R)-3-amino-1-[(2S)-2-[(pyrimidin-2-ylamino)methyl]pyrrolidin-1-yl]-4-(2,4,5-trifluorophenyl)butan-1-one [Nordhoff 2009b]; (3R)-3-amino-1-[(2S)-2-[[(5-fluoropyridin-2-yl)amino]methyl]pyrrolidin-1-yl]-4-(2,4,5-trifluorophenyl)butan-1-one [Nordhoff 2009b]; (3R)-3-amino-1-[(2S)-2-[[(5-fluoropyrimidin-2-yl)amino]methyl]pyrrolidin-1-yl]-4-(2,4,5-trifluorophenyl)butan-1-one [Nordhoff 2009b]; 2-([(2S)-1-[(3R)-3-amino-4-(2,4,5-trifluorophenyl)butanoyl]pyrrolidin-2-yl]methoxy)pyridine-4-carbonitrile [Nordhoff 2009b]; 2-[([(2S)-1-[(3R)-3-amino-4-(2,4,5-trifluorophenyl)butanoyl]pyrrolidin-2-yl]methyl)amino]pyridine-3-carbonitrile [Nordhoff 2009b]; 6-([(2S)-1-[(3R)-3-amino-4-(2,4,5-trifluorophenyl)butanoyl]pyrrolidin-2-yl]methoxy)pyridine-3-carbonitrile [Nordhoff 2009b]; 6-[([(2S)-1-[(3R)-3-amino-4-(2,4,5-trifluorophenyl)butanoyl]pyrrolidin-2-yl]methyl)(methyl)amino]pyridine-3-carbonitrile [Nordhoff 2009b]; 6-[([(2S)-1-[(3R)-3-amino-4-(2,4,5-trifluorophenyl)butanoyl]pyrrolidin-2-yl]methyl)amino]pyridine-3-carbonitrile [Nordhoff 2009b]; N-([(2S)-1-[(3R)-3-amino-4-(2,4,5-trifluorophenyl)butanoyl]pyrrolidin-2-yl]methyl)-1,1,1-trifluoro-N-methylmethanesulfonamide [Nordhoff 2009b]; N-([(2S)-1-[(3R)-3-amino-4-(2,4,5-trifluorophenyl)butanoyl]pyrrolidin-2-yl]methyl)-1,1,1-trifluoromethanesulfonamide [Nordhoff 2009b]; N-([(2S)-1-[(3R)-3-amino-4-(2,4,5-trifluorophenyl)butanoyl]pyrrolidin-2-yl]methyl)-1-(trifluoromethyl)cyclopropanecarboxamide [Nordhoff 2009b]; N-([(2S)-1-[(3R)-3-amino-4-(2,4,5-trifluorophenyl)butanoyl]pyrrolidin-2-yl]methyl)-2,2,2-trifluoroethanesulfonamide [Nordhoff 2009b]
Inhibitors (-) in Homo sapiens: N-([(2S)-1-[(3R)-3-amino-4-(2,4,5-trifluorophenyl)butanoyl]pyrrolidin-2-yl]methyl)-2,2-difluoro-N-methylpropanamide [Nordhoff 2009b]; N-([(2S)-1-[(3R)-3-amino-4-(2,4,5-trifluorophenyl)butanoyl]pyrrolidin-2-yl]methyl)-2,2-difluorocyclopropanecarboxamide [Nordhoff 2009b]; N-([(2S)-1-[(3R)-3-amino-4-(2,4,5-trifluorophenyl)butanoyl]pyrrolidin-2-yl]methyl)-2,2-difluoropropanamide [Nordhoff 2009b]; N-([(2S)-1-[(3R)-3-amino-4-(2,4,5-trifluorophenyl)butanoyl]pyrrolidin-2-yl]methyl)-2,2-dimethylpropanamide [Nordhoff 2009b]; N-([(2S)-1-[(3R)-3-amino-4-(2,4,5-trifluorophenyl)butanoyl]pyrrolidin-2-yl]methyl)-2-fluoro-2-methylpropanamide [Nordhoff 2009b]; N-([(2S)-1-[(3R)-3-amino-4-(2,4,5-trifluorophenyl)butanoyl]pyrrolidin-2-yl]methyl)-3,3,3-trifluoropropanamide [Nordhoff 2009b]; N-([(2S)-1-[(3R)-3-amino-4-(2,4,5-trifluorophenyl)butanoyl]pyrrolidin-2-yl]methyl)-N,2,2-trimethylpropanamide [Nordhoff 2009b]; N-([(2S)-1-[(3R)-3-amino-4-(2,4,5-trifluorophenyl)butanoyl]pyrrolidin-2-yl]methyl)-N-cyclopropyl-1,1,1-trifluoromethanesulfonamide [Nordhoff 2009b]; N-([(2S)-1-[(3R)-3-amino-4-(2,4,5-trifluorophenyl)butanoyl]pyrrolidin-2-yl]methyl)-N-methylcyclopropanecarboxamide [Nordhoff 2009b]; N-([(2S)-1-[(3R)-3-amino-4-(2,4,5-trifluorophenyl)butanoyl]pyrrolidin-2-yl]methyl)cyclobutanecarboxamide [Nordhoff 2009b]; N-([(2S)-1-[(3R)-3-amino-4-(2,4,5-trifluorophenyl)butanoyl]pyrrolidin-2-yl]methyl)cyclohexanecarboxamide [Nordhoff 2009b]; N-([(2S)-1-[(3R)-3-amino-4-(2,4,5-trifluorophenyl)butanoyl]pyrrolidin-2-yl]methyl)cyclohexanesulfonamide [Nordhoff 2009b]; N-([(2S)-1-[(3R)-3-amino-4-(2,4,5-trifluorophenyl)butanoyl]pyrrolidin-2-yl]methyl)cyclopentanecarboxamide [Nordhoff 2009b]; N-([(2S)-1-[(3R)-3-amino-4-(2,4,5-trifluorophenyl)butanoyl]pyrrolidin-2-yl]methyl)methanesulfonamide [Nordhoff 2009b]; (2S,3S,11bS)-3-(2,5-dimethylphenyl)-9,10-dimethoxy-1,3,4,6,7,11b-hexahydro-2H-pyrido[2,1-a]isoquinolin-2-amine [Boehringer 2010]; (2S,3S,11bS)-3-(3-cyclopropylphenyl)-9,10-dimethoxy-1,3,4,6,7,11b-hexahydro-2H-pyrido[2,1-a]isoquinolin-2-amine [Boehringer 2010]; (2S,3S,11bS)-3-(3-ethylphenyl)-9,10-dimethoxy-1,3,4,6,7,11b-hexahydro-2H-pyrido[2,1-a]isoquinolin-2-amine [Boehringer 2010]; (2S,3S,11bS)-3-butyl-9,10-dimethoxy-1,3,4,6,7,11b-hexahydro-2H-pyrido[2,1-a]isoquinolin-2-amine [Boehringer 2010]; (2S,3S,11bS)-3-[3-(fluoromethyl)phenyl]-9,10-dimethoxy-1,3,4,6,7,11b-hexahydro-2H-pyrido[2,1-a]isoquinolin-2-amine [Boehringer 2010]; (2S,3S,11bS)-3-[4-(fluoromethyl)pyridin-2-yl]-9,10-dimethoxy-1,3,4,6,7,11b-hexahydro-2H-pyrido[2,1-a]isoquinolin-2-amine [Boehringer 2010]
Inhibitors (-) in Homo sapiens: (2S,3S,11bS)-9,10-dimethoxy-3-(4-methylpyridin-2-yl)-1,3,4,6,7,11b-hexahydro-2H-pyrido[2,1-a]isoquinolin-2-amine [Boehringer 2010]; (2S,3S,11bS)-9,10-dimethoxy-3-[3-(propan-2-yl)phenyl]-1,3,4,6,7,11b-hexahydro-2H-pyrido[2,1-a]isoquinolin-2-amine [Boehringer 2010]; 5-(aminomethyl)-6-(4-chlorophenyl)-2-phenylpyrimidin-4-amine [Boehringer 2010]; (1S,3S,5S)-2-[(2S)-2-amino-2-(3-hydroxytricyclo[3.3.1.13,7]dec-1-yl)acetyl]-2-azabicyclo[3.1.0]hexane-3-carbonitrile [Yeh 2010]; (2S)-1-([[2-methyl-4-oxo-4-(pyrrolidin-1-yl)butan-2-yl]amino]acetyl)pyrrolidine-2-carbonitrile [Yeh 2010]; (2S)-1-[([4-[(3R)-3-hydroxypyrrolidin-1-yl]-2-methyl-4-oxobutan-2-yl]amino)acetyl]pyrrolidine-2-carbonitrile [Yeh 2010]; (2S)-1-[N-[4-(1,3-dihydro-2H-isoindol-2-yl)-2-methyl-4-oxobutan-2-yl]glycyl]pyrrolidine-2-carbonitrile [Yeh 2010]; (2S)-1-[[(3-hydroxytricyclo[3.3.1.13,7]dec-1-yl)amino]acetyl]pyrrolidine-2-carbonitrile [Yeh 2010]; (2S,4S)-1-[2-(1,1-dimethyl-3-oxo-3-pyrrolidin-1-yl-propylamino)acetyl]-4-fluoro-pyrrolidine-2-carbonitrile (potent, selective, and orally bioavailable dipeptide-derived inhibitor of dipeptidyl peptidase IV) [Yeh 2010]; (2S,4S)-1-[N-[4-(3,6-dihydropyridin-1(2H)-yl)-2-methyl-4-oxobutan-2-yl]glycyl]-4-fluoropyrrolidine-2-carbonitrile [Yeh 2010]; (2S,4S)-1-[N-[4-(7-azabicyclo[2.2.1]hept-7-yl)-2-methyl-4-oxobutan-2-yl]glycyl]-4-fluoropyrrolidine-2-carbonitrile [Yeh 2010]; (2S,4S)-1-[N-[4-(azepan-1-yl)-2-methyl-4-oxobutan-2-yl]glycyl]-4-fluoropyrrolidine-2-carbonitrile [Yeh 2010]; (2S,4S)-4-fluoro-1-(N-[2-methyl-4-[(2R)-2-methylpyrrolidin-1-yl]-4-oxobutan-2-yl]glycyl)pyrrolidine-2-carbonitrile [Yeh 2010]; (2S,4S)-4-fluoro-1-(N-[2-methyl-4-[4-(methylsulfonyl)piperazin-1-yl]-4-oxobutan-2-yl]glycyl)pyrrolidine-2-carbonitrile [Yeh 2010]; (2S,4S)-4-fluoro-1-(N-[4-[(2S)-2-(hydroxymethyl)pyrrolidin-1-yl]-2-methyl-4-oxobutan-2-yl]glycyl)pyrrolidine-2-carbonitrile [Yeh 2010]; (2S,4S)-4-fluoro-1-([[2-methyl-4-oxo-4-(1,3-thiazolidin-3-yl)butan-2-yl]amino]acetyl)pyrrolidine-2-carbonitrile [Yeh 2010]; (2S,4S)-4-fluoro-1-[([4-[(3R)-3-fluoropyrrolidin-1-yl]-2-methyl-4-oxobutan-2-yl]amino)acetyl]pyrrolidine-2-carbonitrile [Yeh 2010]; (2S,4S)-4-fluoro-1-[([4-[(3R)-3-hydroxypyrrolidin-1-yl]-2-methyl-4-oxobutan-2-yl]amino)acetyl]pyrrolidine-2-carbonitrile [Yeh 2010]; (2S,4S)-4-fluoro-1-[([4-[(3S)-3-hydroxypyrrolidin-1-yl]-2-methyl-4-oxobutan-2-yl]amino)acetyl]pyrrolidine-2-carbonitrile [Yeh 2010]; (2S,4S)-4-fluoro-1-[N-[2-methyl-4-(4-methylpiperazin-1-yl)-4-oxobutan-2-yl]glycyl]pyrrolidine-2-carbonitrile [Yeh 2010]
Inhibitors (-) in Homo sapiens: (2S,4S)-4-fluoro-1-[N-[2-methyl-4-(morpholin-4-yl)-4-oxobutan-2-yl]glycyl]pyrrolidine-2-carbonitrile [Yeh 2010]; (2S,4S)-4-fluoro-1-[N-[2-methyl-4-oxo-4-(4-oxopiperidin-1-yl)butan-2-yl]glycyl]pyrrolidine-2-carbonitrile [Yeh 2010]; (2S,4S)-4-fluoro-1-[N-[2-methyl-4-oxo-4-(piperidin-1-yl)butan-2-yl]glycyl]pyrrolidine-2-carbonitrile [Yeh 2010]; (3R)-3-amino-1-[3-(trifluoromethyl)-5,6-dihydro[1,2,4]triazolo[4,3-a]pyrazin-7(8H)-yl]-4-(2,4,5-trifluorophenyl)butan-1-one [Yeh 2010, Jiang 2010]; 3-([2-[(2S)-2-cyanopyrrolidin-1-yl]-2-oxoethyl]amino)-N-(3,4-dimethoxyphenyl)-3-methylbutanamide [Yeh 2010]; 3-([2-[(2S,4S)-2-cyano-4-fluoropyrrolidin-1-yl]-2-oxoethyl]amino)-3-methyl-N-(pyridin-2-yl)butanamide [Yeh 2010]; 3-([2-[(2S,4S)-2-cyano-4-fluoropyrrolidin-1-yl]-2-oxoethyl]amino)-N-(3,4-dimethoxyphenyl)-3-methylbutanamide [Yeh 2010]; 3-([2-[(2S,4S)-2-cyano-4-fluoropyrrolidin-1-yl]-2-oxoethyl]amino)-N-cyclopentyl-3-methylbutanamide [Yeh 2010]; ethyl 4-[3-([2-[(2S,4S)-2-cyano-4-fluoropyrrolidin-1-yl]-2-oxoethyl]amino)-3-methylbutanoyl]piperazine-1-carboxylate [Yeh 2010]; N-[(1S,2R)-2-(3-chlorophenyl)cyclopropyl]-3-([2-[(2S,4S)-2-cyano-4-fluoropyrrolidin-1-yl]-2-oxoethyl]amino)-3-methylbutanamide [Yeh 2010]; LC15-0444 (selective and competitive inhibitor of dipeptidyl peptidase IV, more than 80% inhibition of DPP IV activity from baseline is sustained for more than 24 h in all dose groups (200, 400 or 600 mg of LC15-0444 once daily for 10 days)) [Lim 2009]; Diprotin A (specific inhibitor of DPPIV enzyme activity, almost complete inhibition at 0.1 mM) [Kajiyama 2010]; (S)-1-(2-(2-(2-oxo-3-(3,4,5-trimethoxyphenyl)imidazolidin-1-yl)ethylamino)acetyl)pyrrolidine-2-carbonitrile [Wang 2009]; (S)-1-(2-(2-(2-oxo-3-p-tolylimidazolidin-1-yl)ethylamino)acetyl)pyrrolidine-2-carbonitrile [Wang 2009]; (S)-1-(2-(2-(2-oxo-3-phenylimidazolidin-1-yl)ethylamino)acetyl)pyrrolidine-2-carbonitrile [Wang 2009]; (S)-1-(2-(2-(3-(2-fluorophenyl)-2-oxoimidazolidin-1-yl)ethylamino)acetyl)pyrrolidine-2-carbonitrile [Wang 2009]; (S)-1-(2-(2-(3-(3,4-dimethoxyphenyl)-2-oxoimidazolidin-1-yl)ethylamino)acetyl)pyrrolidine-2-carbonitrile [Wang 2009]; (S)-1-(2-(2-(3-(3,5-dimethoxyphenyl)-2-oxoimidazolidin-1-yl)ethylamino)acetyl)pyrrolidine-2-carbonitrile [Wang 2009]; (S)-1-(2-(2-(3-(3-fluorophenyl)-2-oxoimidazolidin-1-yl)ethylamino)acetyl)pyrrolidine-2-carbonitrile [Wang 2009]; (S)-1-(2-(2-(3-(3-methoxyphenyl)-2-oxoimidazolidin-1-yl)ethylamino)acetyl)pyrrolidine-2-carbonitrile [Wang 2009]
Inhibitors (-) in Homo sapiens: (S)-1-(2-(2-(3-(4-chlorophenyl)-2-oxoimidazolidin-1-yl)ethylamino)acetyl)pyrrolidine-2-carbonitrile [Wang 2009]; (S)-1-(2-(2-(3-(4-fluorophenyl)-2-oxoimidazolidin-1-yl)ethylamino)acetyl)pyrrolidine-2-carbonitrile [Wang 2009]; (S)-1-(2-(2-(3-(4-methoxyphenyl)-2-oxoimidazolidin-1-yl)ethylamino)acetyl)pyrrolidine-2-carbonitrile [Wang 2009]; (S)-1-(2-(2-(3-butyl-2-oxoimidazolidin-1-yl)ethylamino)acetyl)pyrrolidine-2-carbonitrile [Wang 2009]; (S)-1-(2-(2-(3-cyclohexyl-2-oxoimidazolidin-1-yl)ethylamino)acetyl)pyrrolidine-2-carbonitrile [Wang 2009]; (S)-1-(2-(2-(3-isopropyl-2-oxoimidazolidin-1-yl)ethylamino)acetyl)pyrrolidine-2-carbonitrile [Wang 2009]; (S)-1-(2-(2-(3-tert-butyl-2-oxoimidazolidin-1-yl)ethylamino)acetyl)pyrrolidine-2-carbonitrile [Wang 2009]; alogliptin (SYR-322) [Wang 2009]; saxagliptin (BMS477118) [Wang 2009]; Berberine [Al-masri 2009]; vildagliptin (specific inhibitor of DPPIV) [Diez-Torrubia 2010]; (3R)-3-amino-1-(2-cyclopropyl-5,6-dihydro[1,2,4]triazolo[1,5-a]pyrazin-7(8H)-yl)-4-(2,4,5-trifluorophenyl)butan-1-one [Jiang 2010]; (3R)-3-amino-1-(2-phenyl-5,6-dihydro[1,2,4]triazolo[1,5-a]pyrazin-7(8H)-yl)-4-(2,4,5-trifluorophenyl)butan-1-one [Jiang 2010]; (3R)-3-amino-1-(3-cyclopropyl-5,6-dihydro[1,2,4]triazolo[4,3-a]pyrazin-7(8H)-yl)-4-(2,4,5-trifluorophenyl)butan-1-one [Jiang 2010]; (3R)-3-amino-1-(3-ethyl-5,6-dihydro[1,2,4]triazolo[4,3-a]pyrazin-7(8H)-yl)-4-(2,4,5-trifluorophenyl)butan-1-one [Jiang 2010]; (3R)-3-amino-1-(5,6-dihydro[1,2,4]triazolo[1,5-a]pyrazin-7(8H)-yl)-4-(2,4,5-trifluorophenyl)butan-1-one [Jiang 2010]; (3R)-3-amino-1-(5,6-dihydro[1,2,4]triazolo[4,3-a]pyrazin-7(8H)-yl)-4-(2,4,5-trifluorophenyl)butan-1-one [Jiang 2010]; (3R)-3-amino-1-[(4R)-1,4-dimethyl-2-(trifluoromethyl)-1,4,6,7-tetrahydro-5H-imidazo[4,5-c]pyridin-5-yl]-4-(2,4,5-trifluorophenyl)butan-1-one [Jiang 2010]; (3R)-3-amino-1-[(4R)-1-methyl-4-(trifluoromethyl)-1,4,6,7-tetrahydro-5H-imidazo[4,5-c]pyridin-5-yl]-4-(2,4,5-trifluorophenyl)butan-1-one [Jiang 2010]; (3R)-3-amino-1-[(4R)-4-(4-fluorobenzyl)-1-methyl-2-(trifluoromethyl)-1,4,6,7-tetrahydro-5H-imidazo[4,5-c]pyridin-5-yl]-4-(2,4,5-trifluorophenyl)butan-1-one [Jiang 2010]; (3R)-3-amino-1-[(4R)-4-ethyl-1-methyl-2-(trifluoromethyl)-1,4,6,7-tetrahydro-5H-imidazo[4,5-c]pyridin-5-yl]-4-(2,4,5-trifluorophenyl)butan-1-one [Jiang 2010]; (3R)-3-amino-1-[(4S)-1-methyl-4-(trifluoromethyl)-1,4,6,7-tetrahydro-5H-imidazo[4,5-c]pyridin-5-yl]-4-(2,4,5-trifluorophenyl)butan-1-one [Jiang 2010]; (3R)-3-amino-1-[(4S)-1-methyl-4-propyl-2-(trifluoromethyl)-1,4,6,7-tetrahydro-5H-imidazo[4,5-c]pyridin-5-yl]-4-(2,4,5-trifluorophenyl)butan-1-one [Jiang 2010]
Inhibitors (-) in Homo sapiens: (3R)-3-amino-1-[(4S)-4-(4-fluorobenzyl)-1-methyl-2-(trifluoromethyl)-1,4,6,7-tetrahydro-5H-imidazo[4,5-c]pyridin-5-yl]-4-(2,4,5-trifluorophenyl)butan-1-one [Jiang 2010]; (3R)-3-amino-1-[(4S)-4-ethyl-1-methyl-2-(trifluoromethyl)-1,4,6,7-tetrahydro-5H-imidazo[4,5-c]pyridin-5-yl]-4-(2,4,5-trifluorophenyl)butan-1-one [Jiang 2010]; (3R)-3-amino-1-[(5R)-5-methyl-3-(trifluoromethyl)-5,6-dihydro[1,2,4]triazolo[4,3-a]pyrazin-7(8H)-yl]-4-(2,4,5-trifluorophenyl)butan-1-one [Jiang 2010]; (3R)-3-amino-1-[(5S)-5-methyl-3-(trifluoromethyl)-5,6-dihydro[1,2,4]triazolo[4,3-a]pyrazin-7(8H)-yl]-4-(2,4,5-trifluorophenyl)butan-1-one [Jiang 2010]; (3R)-3-amino-1-[(6R)-6-methyl-3-(trifluoromethyl)-5,6-dihydro[1,2,4]triazolo[4,3-a]pyrazin-7(8H)-yl]-4-(2,4,5-trifluorophenyl)butan-1-one [Jiang 2010]; (3R)-3-amino-1-[(6S)-6-methyl-3-(trifluoromethyl)-5,6-dihydro[1,2,4]triazolo[4,3-a]pyrazin-7(8H)-yl]-4-(2,4,5-trifluorophenyl)butan-1-one [Jiang 2010]; (3R)-3-amino-1-[(8R)-2-(trifluoromethyl)-8-[4-(trifluoromethyl)benzyl]-5,6-dihydro[1,2,4]triazolo[1,5-a]pyrazin-7(8H)-yl]-4-(2,4,5-trifluorophenyl)butan-1-one [Jiang 2010]; (3R)-3-amino-1-[(8R)-3-(trifluoromethyl)-8-[2-(trifluoromethyl)benzyl]-5,6-dihydro[1,2,4]triazolo[4,3-a]pyrazin-7(8H)-yl]-4-(2,4,5-trifluorophenyl)butan-1-one [Jiang 2010]; (3R)-3-amino-1-[(8R)-8-(1H-1,2,4-triazol-1-ylmethyl)-2-(trifluoromethyl)-5,6-dihydro[1,2,4]triazolo[1,5-a]pyrazin-7(8H)-yl]-4-(2,4,5-trifluorophenyl)butan-1-one [Jiang 2010]; (3R)-3-amino-1-[(8R)-8-(2,2,2-trifluoroethyl)-3-(trifluoromethyl)-5,6-dihydro[1,2,4]triazolo[4,3-a]pyrazin-7(8H)-yl]-4-(2,4,5-trifluorophenyl)butan-1-one [Jiang 2010]; (3R)-3-amino-1-[(8R)-8-(2-fluorobenzyl)-3-(trifluoromethyl)-5,6-dihydro[1,2,4]triazolo[4,3-a]pyrazin-7(8H)-yl]-4-(2,4,5-trifluorophenyl)butan-1-one [Jiang 2010]; (3R)-3-amino-1-[(8R)-8-(4-fluorobenzyl)-2-(trifluoromethyl)-5,6-dihydro[1,2,4]triazolo[1,5-a]pyrazin-7(8H)-yl]-4-(2,4,5-trifluorophenyl)butan-1-one [Jiang 2010]; (3R)-3-amino-1-[(8R)-8-(4-fluorobenzyl)-3-(trifluoromethyl)-5,6-dihydro[1,2,4]triazolo[4,3-a]pyrazin-7(8H)-yl]-4-(2,4,5-trifluorophenyl)butan-1-one [Jiang 2010]; (3R)-3-amino-1-[(8R)-8-(4-methoxybenzyl)-3-(trifluoromethyl)-5,6-dihydro[1,2,4]triazolo[4,3-a]pyrazin-7(8H)-yl]-4-(2,4,5-trifluorophenyl)butan-1-one [Jiang 2010]; (3R)-3-amino-1-[(8R)-8-(cyclopropylmethyl)-2-(trifluoromethyl)-5,6-dihydro[1,2,4]triazolo[1,5-a]pyrazin-7(8H)-yl]-4-(2,4,5-trifluorophenyl)butan-1-one [Jiang 2010]; (3R)-3-amino-1-[(8R)-8-(prop-2-en-1-yl)-3-(trifluoromethyl)-5,6-dihydro[1,2,4]triazolo[4,3-a]pyrazin-7(8H)-yl]-4-(2,4,5-trifluorophenyl)butan-1-one [Jiang 2010]
Inhibitors (-) in Homo sapiens: (3R)-3-amino-1-[(8R)-8-benzyl-3-(trifluoromethyl)-5,6-dihydro[1,2,4]triazolo[4,3-a]pyrazin-7(8H)-yl]-4-(2,4,5-trifluorophenyl)butan-1-one [Jiang 2010]; (3R)-3-amino-1-[(8R)-8-methyl-2-(trifluoromethyl)-5,6-dihydro[1,2,4]triazolo[1,5-a]pyrazin-7(8H)-yl]-4-(2,4,5-trifluorophenyl)butan-1-one [Jiang 2010]; (3R)-3-amino-1-[(8R)-8-methyl-3-(trifluoromethyl)-5,6-dihydro[1,2,4]triazolo[4,3-a]pyrazin-7(8H)-yl]-4-(2,4,5-trifluorophenyl)butan-1-one [Jiang 2010]; (3R)-3-amino-1-[(8S)-3-(trifluoromethyl)-8-[2-(trifluoromethyl)benzyl]-5,6-dihydro[1,2,4]triazolo[4,3-a]pyrazin-7(8H)-yl]-4-(2,4,5-trifluorophenyl)butan-1-one [Jiang 2010]; (3R)-3-amino-1-[(8S)-8-(2,2,2-trifluoroethyl)-3-(trifluoromethyl)-5,6-dihydro[1,2,4]triazolo[4,3-a]pyrazin-7(8H)-yl]-4-(2,4,5-trifluorophenyl)butan-1-one [Jiang 2010]; (3R)-3-amino-1-[(8S)-8-(2-fluorobenzyl)-3-(trifluoromethyl)-5,6-dihydro[1,2,4]triazolo[4,3-a]pyrazin-7(8H)-yl]-4-(2,4,5-trifluorophenyl)butan-1-one [Jiang 2010]; (3R)-3-amino-1-[(8S)-8-(4-fluorobenzyl)-3-(trifluoromethyl)-5,6-dihydro[1,2,4]triazolo[4,3-a]pyrazin-7(8H)-yl]-4-(2,4,5-trifluorophenyl)butan-1-one [Jiang 2010]; (3R)-3-amino-1-[(8S)-8-(4-methoxybenzyl)-3-(trifluoromethyl)-5,6-dihydro[1,2,4]triazolo[4,3-a]pyrazin-7(8H)-yl]-4-(2,4,5-trifluorophenyl)butan-1-one [Jiang 2010]; (3R)-3-amino-1-[(8S)-8-(prop-2-en-1-yl)-3-(trifluoromethyl)-5,6-dihydro[1,2,4]triazolo[4,3-a]pyrazin-7(8H)-yl]-4-(2,4,5-trifluorophenyl)butan-1-one [Jiang 2010]; (3R)-3-amino-1-[(8S)-8-benzyl-3-(trifluoromethyl)-5,6-dihydro[1,2,4]triazolo[4,3-a]pyrazin-7(8H)-yl]-4-(2,4,5-trifluorophenyl)butan-1-one [Jiang 2010]; (3R)-3-amino-1-[(8S)-8-ethyl-3-(trifluoromethyl)-5,6-dihydro[1,2,4]triazolo[4,3-a]pyrazin-7(8H)-yl]-4-(2,4,5-trifluorophenyl)butan-1-one [Jiang 2010]; (3R)-3-amino-1-[(8S)-8-methyl-2-(trifluoromethyl)-5,6-dihydro[1,2,4]triazolo[1,5-a]pyrazin-7(8H)-yl]-4-(2,4,5-trifluorophenyl)butan-1-one [Jiang 2010]; (3R)-3-amino-1-[(8S)-8-methyl-3-(trifluoromethyl)-5,6-dihydro[1,2,4]triazolo[4,3-a]pyrazin-7(8H)-yl]-4-(2,4,5-trifluorophenyl)butan-1-one [Jiang 2010]; (3R)-3-amino-1-[2,3-bis(trifluoromethyl)-4,7-dihydrothieno[2,3-c]pyridin-6(5H)-yl]-4-(2,5-difluorophenyl)butan-1-one [Jiang 2010]; (3R)-3-amino-1-[2-(trifluoromethyl)-5,6-dihydro[1,2,4]triazolo[1,5-a]pyrazin-7(8H)-yl]-4-(2,4,5-trifluorophenyl)butan-1-one [Jiang 2010]; (3R)-3-amino-1-[2-cyclopropyl-3-(trifluoromethyl)-4,7-dihydrofuro[2,3-c]pyridin-6(5H)-yl]-4-(2,5-difluorophenyl)butan-1-one [Jiang 2010]; (3R)-3-amino-1-[3-(difluoromethyl)-5,6-dihydro[1,2,4]triazolo[4,3-a]pyrazin-7(8H)-yl]-4-(2,4,5-trifluorophenyl)butan-1-one [Jiang 2010]
Inhibitors (-) in Homo sapiens: (3R)-3-amino-4-(2,5-difluorophenyl)-1-(2-phenyl-1,4,6,7-tetrahydro-5H-imidazo[4,5-c]pyridin-5-yl)butan-1-one [Jiang 2010]; (3R)-3-amino-4-(2,5-difluorophenyl)-1-[(4R)-1,4-dimethyl-2-(trifluoromethyl)-1,4,6,7-tetrahydro-5H-imidazo[4,5-c]pyridin-5-yl]butan-1-one [Jiang 2010]; (3R)-3-amino-4-(2,5-difluorophenyl)-1-[(4S)-1,4-dimethyl-2-(trifluoromethyl)-1,4,6,7-tetrahydro-5H-imidazo[4,5-c]pyridin-5-yl]butan-1-one [Jiang 2010]; (3R)-3-amino-4-(2,5-difluorophenyl)-1-[(8R)-8-ethyl-3-(trifluoromethyl)-5,6-dihydro[1,2,4]triazolo[4,3-a]pyrazin-7(8H)-yl]butan-1-one [Jiang 2010]; (3R)-3-amino-4-(2,5-difluorophenyl)-1-[1-(2,2,2-trifluoroethyl)-3-(trifluoromethyl)-1,4,6,7-tetrahydro-5H-pyrazolo[4,3-c]pyridin-5-yl]butan-1-one [Jiang 2010]; (3R)-3-amino-4-(2,5-difluorophenyl)-1-[1-(4-fluorobenzyl)-2-(trifluoromethyl)-1,4,6,7-tetrahydro-5H-imidazo[4,5-c]pyridin-5-yl]butan-1-one [Jiang 2010]; (3R)-3-amino-4-(2,5-difluorophenyl)-1-[1-(4-fluorophenyl)-3-methyl-1,4,6,7-tetrahydro-5H-pyrazolo[4,3-c]pyridin-5-yl]butan-1-one [Jiang 2010]; (3R)-3-amino-4-(2,5-difluorophenyl)-1-[1-ethyl-2-(trifluoromethyl)-1,4,6,7-tetrahydro-5H-imidazo[4,5-c]pyridin-5-yl]butan-1-one [Jiang 2010]; (3R)-3-amino-4-(2,5-difluorophenyl)-1-[1-methyl-3-(2,2,2-trifluoroethyl)-1,4,6,7-tetrahydro-5H-pyrazolo[4,3-c]pyridin-5-yl]butan-1-one [Jiang 2010]; (3R)-3-amino-4-(2,5-difluorophenyl)-1-[1-methyl-3-(trifluoromethyl)-1,4,5,7-tetrahydro-6H-pyrazolo[3,4-c]pyridin-6-yl]butan-1-one [Jiang 2010]; (3R)-3-amino-4-(2,5-difluorophenyl)-1-[1-methyl-3-(trifluoromethyl)-1,4,6,7-tetrahydro-5H-pyrazolo[4,3-c]pyridin-5-yl]butan-1-one [Jiang 2010]; (3R)-3-amino-4-(2,5-difluorophenyl)-1-[2-(2,2,2-trifluoroethyl)-3-(trifluoromethyl)-2,4,6,7-tetrahydro-5H-pyrazolo[4,3-c]pyridin-5-yl]butan-1-one [Jiang 2010]; (3R)-3-amino-4-(2,5-difluorophenyl)-1-[2-(4-fluorophenyl)-1-methyl-1,4,6,7-tetrahydro-5H-imidazo[4,5-c]pyridin-5-yl]butan-1-one [Jiang 2010]; (3R)-3-amino-4-(2,5-difluorophenyl)-1-[2-(4-fluorophenyl)-3-(trifluoromethyl)-4,7-dihydrothieno[2,3-c]pyridin-6(5H)-yl]butan-1-one [Jiang 2010]; (3R)-3-amino-4-(2,5-difluorophenyl)-1-[2-(4-fluorophenyl)-6,7-dihydro[1,3]thiazolo[4,5-c]pyridin-5(4H)-yl]butan-1-one [Jiang 2010]; (3R)-3-amino-4-(2,5-difluorophenyl)-1-[2-(trifluoromethyl)-1,4,6,7-tetrahydro-5H-imidazo[4,5-c]pyridin-5-yl]butan-1-one [Jiang 2010]; (3R)-3-amino-4-(2,5-difluorophenyl)-1-[2-(trifluoromethyl)-6,7-dihydro[1,3]thiazolo[4,5-c]pyridin-5(4H)-yl]butan-1-one [Jiang 2010]; (3R)-3-amino-4-(2,5-difluorophenyl)-1-[2-methyl-3-(2,2,2-trifluoroethyl)-2,4,6,7-tetrahydro-5H-pyrazolo[4,3-c]pyridin-5-yl]butan-1-one [Jiang 2010]
Inhibitors (-) in Homo sapiens: (3R)-3-amino-4-(2,5-difluorophenyl)-1-[2-methyl-3-(trifluoromethyl)-2,4,5,7-tetrahydro-6H-pyrazolo[3,4-c]pyridin-6-yl]butan-1-one [Jiang 2010]; (3R)-3-amino-4-(2,5-difluorophenyl)-1-[2-methyl-3-(trifluoromethyl)-2,4,6,7-tetrahydro-5H-pyrazolo[4,3-c]pyridin-5-yl]butan-1-one [Jiang 2010]; (3R)-3-amino-4-(2,5-difluorophenyl)-1-[2-methyl-3-(trifluoromethyl)-4,7-dihydrothieno[2,3-c]pyridin-6(5H)-yl]butan-1-one [Jiang 2010]; (3R)-3-amino-4-(2,5-difluorophenyl)-1-[2-[4-(methylsulfanyl)phenyl]-3-(trifluoromethyl)-4,7-dihydrothieno[2,3-c]pyridin-6(5H)-yl]butan-1-one [Jiang 2010]; (3R)-3-amino-4-(2,5-difluorophenyl)-1-[2-[4-(methylsulfonyl)phenyl]-3-(trifluoromethyl)-4,7-dihydrothieno[2,3-c]pyridin-6(5H)-yl]butan-1-one [Jiang 2010]; (3R)-3-amino-4-(2,5-difluorophenyl)-1-[2-[4-(methylsulfonyl)phenyl]-6,7-dihydro[1,3]thiazolo[4,5-c]pyridin-5(4H)-yl]butan-1-one [Jiang 2010]; (3R)-3-amino-4-(2,5-difluorophenyl)-1-[2-[4-(trifluoromethyl)phenyl]-6,7-dihydro[1,3]thiazolo[4,5-c]pyridin-5(4H)-yl]butan-1-one [Jiang 2010]; (3R)-3-amino-4-(2,5-difluorophenyl)-1-[3-(2,2,2-trifluoroethyl)-5,6-dihydro[1,2,4]triazolo[4,3-a]pyrazin-7(8H)-yl]butan-1-one [Jiang 2010]; (3R)-3-amino-4-(2,5-difluorophenyl)-1-[3-(2,5-difluorophenyl)-5,6-dihydro[1,2,4]triazolo[4,3-a]pyrazin-7(8H)-yl]butan-1-one [Jiang 2010]; (3R)-3-amino-4-(2,5-difluorophenyl)-1-[3-(4-fluorobenzyl)-2-(trifluoromethyl)-3,4,6,7-tetrahydro-5H-imidazo[4,5-c]pyridin-5-yl]butan-1-one [Jiang 2010]; (3R)-3-amino-4-(2,5-difluorophenyl)-1-[3-(4-fluorophenyl)-1-methyl-1,4,6,7-tetrahydro-5H-pyrazolo[4,3-c]pyridin-5-yl]butan-1-one [Jiang 2010]; (3R)-3-amino-4-(2,5-difluorophenyl)-1-[3-(4-fluorophenyl)-2-methyl-2,4,6,7-tetrahydro-5H-pyrazolo[4,3-c]pyridin-5-yl]butan-1-one [Jiang 2010]; (3R)-3-amino-4-(2,5-difluorophenyl)-1-[3-(4-fluorophenyl)-5,6-dihydro[1,2,4]triazolo[4,3-a]pyrazin-7(8H)-yl]butan-1-one [Jiang 2010]; (3R)-3-amino-4-(2,5-difluorophenyl)-1-[3-(hydroxymethyl)-5,6-dihydro[1,2,4]triazolo[4,3-a]pyrazin-7(8H)-yl]butan-1-one [Jiang 2010]; (3R)-3-amino-4-(2,5-difluorophenyl)-1-[3-(pyridin-4-yl)-5,6-dihydro[1,2,4]triazolo[4,3-a]pyrazin-7(8H)-yl]butan-1-one [Jiang 2010]; (3R)-3-amino-4-(2,5-difluorophenyl)-1-[3-(trifluoromethyl)-2-[4-(trifluoromethyl)phenyl]-4,7-dihydrothieno[2,3-c]pyridin-6(5H)-yl]butan-1-one [Jiang 2010]; (3R)-3-amino-4-(2,5-difluorophenyl)-1-[3-(trifluoromethyl)-4,5-dihydro[1,2]oxazolo[3,4-c]pyridin-6(7H)-yl]butan-1-one [Jiang 2010]; (3R)-3-amino-4-(2,5-difluorophenyl)-1-[3-(trifluoromethyl)-5,6-dihydro[1,2,4]triazolo[4,3-a]pyrazin-7(8H)-yl]butan-1-one [Jiang 2010]
Inhibitors (-) in Homo sapiens: (3R)-3-amino-4-(2,5-difluorophenyl)-1-[3-(trifluoromethyl)-6,7-dihydro[1,2]oxazolo[4,3-c]pyridin-5(4H)-yl]butan-1-one [Jiang 2010]; (3R)-3-amino-4-(2,5-difluorophenyl)-1-[3-ethyl-2-(trifluoromethyl)-3,4,6,7-tetrahydro-5H-imidazo[4,5-c]pyridin-5-yl]butan-1-one [Jiang 2010]; (3R)-3-amino-4-(2,5-difluorophenyl)-1-[3-methyl-2-(4-fluorophenyl)-2,4,6,7-tetrahydro-5H-pyrazolo[4,3-c]pyridin-5-yl]butan-1-one [Jiang 2010]; (3R)-3-amino-4-(2,5-difluorophenyl)-1-[3-methyl-2-(trifluoromethyl)-3,4,6,7-tetrahydro-5H-imidazo[4,5-c]pyridin-5-yl]butan-1-one [Jiang 2010]; 2-[(8R)-7-[(3R)-3-amino-4-(2,4,5-trifluorophenyl)butanoyl]-3-(trifluoromethyl)-5,6,7,8-tetrahydro[1,2,4]triazolo[4,3-a]pyrazin-8-yl]-N,N-dimethylacetamide [Jiang 2010]; 2-[(8S)-7-[(3R)-3-amino-4-(2,4,5-trifluorophenyl)butanoyl]-3-(trifluoromethyl)-5,6,7,8-tetrahydro[1,2,4]triazolo[4,3-a]pyrazin-8-yl]-N,N-dimethylacetamide [Jiang 2010]; 7-[(3R)-3-amino-4-(2,4,5-trifluorophenyl)butanoyl]-N-tert-butyl-5,6,7,8-tetrahydro[1,2,4]triazolo[4,3-a]pyrazine-3-carboxamide [Jiang 2010]; ethyl 7-[(3R)-3-amino-4-(2,4,5-trifluorophenyl)butanoyl]-5,6,7,8-tetrahydro[1,2,4]triazolo[4,3-a]pyrazine-3-carboxylate [Jiang 2010]; ethyl 7-[(3R)-3-amino-4-(2,5-difluorophenyl)butanoyl]-5,6,7,8-tetrahydro[1,2,4]triazolo[4,3-a]pyrazine-3-carboxylate [Jiang 2010]; (2R,3R)-3-(2,4,5-trifluorophenyl)-1,2,3,4-tetrahydropyrido[1,2-a]benzimidazol-2-amine (potent, selectiveDPP-4 inhibitor) [Xu 2010]; (2R,4R)-2-(dihydroxyboranyl)-4-hydroxypyrrolidin-1-yl (4S)-4-hydroxy-L-prolinate (best selectivity for dipeptidyl peptidase IV over dipeptidyl peptidases DPP8 and DPP9) [Wu 2012]; [(2R,4R)-1-(L-arginyl)-4-hydroxypyrrolidin-2-yl]boronic acid (most potent inhibitor tested) [Wu 2012]; 6-(aminomethyl)-1,3-dimethyl-7-(1-methylpiperazinium)pyrido[2,3-d]pyrimidine-2,4(1H,3H)-dione (compound exhibits low exposure, high clearance, high selectivity for dipeptidyl peptidase IV over dipeptidyleptidase DPP8) [Lam 2012]; 6-(aminomethyl)-1,3-dimethyl-7-(morpholin-4-yl)pyrido[2,3-d]pyrimidine-2,4(1H,3H)-dione (compound exhibits excellent exposure, low clearance, high selectivity for dipeptidyl peptidase IV over dipeptidyleptidase DPP8) [Lam 2012]; 7-amino-6-(aminomethyl)-5-(2-bromo-5-fluorophenyl)-1,3-dimethylpyrido[2,3-d]pyrimidine-2,4(1H,3H)-dione (compound exhibits good exposure, moderate clearance, high selctivity for dipeptidyl peptidase IV over dipeptidyleptidase DPP8) [Lam 2012]; 7-amino-6-(aminomethyl)-5-(2-fluoro-6-methoxyphenyl)-1,3-dimethylpyrido[2,3-d]pyrimidine-2,4(1H,3H)-dione (compound exhibits good exposure, moderate clearance, high selectivity for dipeptidyl peptidase IV over dipeptidyleptidase DPP8) [Lam 2012]

References:
[Lee 2008] Lee, B.; Shi, L.; Kassel, D.B.; Asakawa, T.; Takeuchi, K.; Christopher, R.J. Pharmacokinetic, pharmacodynamic, and efficacy profiles of alogliptin, a novel inhibitor of dipeptidyl peptidase-4, in rats, dogs, and monkeys (2008), Eur. J. Pharmacol., 589, 306-314.
[Ahren 2008a] Ahren, B. Emerging dipeptidyl peptidase-4 inhibitors for the treatment of diabetes (2008), Expert. Opin. Emerg. Drugs, 13, 593-607.
[Gallwitz 2008] Gallwitz, B. Saxagliptin, a dipeptidyl peptidase IV inhibitor for the treatment of type 2 diabetes (2008), IDrugs, 11, 906-917.
[Serra 2008] Serra, D.; He, Y.L.; Bullock, J.; Riviere, G.J.; Balez, S.; Schwartz, S.; Wang, Y.; Ligueros-Saylan, M.; Jarugula, V.; Dole, W.P. Evaluation of pharmacokinetic and pharmacodynamic interaction between the dipeptidyl peptidase IV inhibitor vildagliptin, glyburide and pioglitazone in patients with Type 2 diabetes (2008), Int. J. Clin. Pharmacol. Ther., 46, 349-364.
[Boschmann 2009] Boschmann, M.; Engeli, S.; Dobberstein, K.; Budziarek, P.; Strauss, A.; Boehnke, J.; Sweep, F.C.; Luft, F.C.; He, Y.; Foley, J.E.; Jordan, J. Dipeptidyl-peptidase-IV inhibition augments postprandial lipid mobilization and oxidation in type 2 diabetic patients (2009), J. Clin. Endocrinol. Metab., 94, 846-852.
[Forssmann 2008] Forssmann, U.; Stoetzer, C.; Stephan, M.; Kruschinski, C.; Skripuletz, T.; Schade, J.; Schmiedl, A.; Pabst, R.; Wagner, L.; Hoffmann, T.; Kehlen, A.; Escher, S.E.; Forssmann, W.G.; Elsner, J.; von Hoersten, S. Inhibition of CD26/dipeptidyl peptidase IV enhances CCL11/eotaxin-mediated recruitment of eosinophils in vivo (2008), J. Immunol., 181, 1120-1127.
[Connolly 2008] Connolly, B.A.; Sanford, D.G.; Chiluwal, A.K.; Healey, S.E.; Peters, D.E.; Dimare, M.T.; Wu, W.; Liu, Y.; Maw, H.; Zhou, Y.; Li, Y.; Jin, Z.; Sudmeier, J.L.; Lai, J.H.; Bachovchin, W.W. Dipeptide boronic acid inhibitors of dipeptidyl peptidase IV: determinants of potency and in vivo efficacy and safety (2008), J. Med. Chem., 51, 6005-6013.
[Fuchs 2009] Fuchs, H.; Tillement, J.P.; Urien, S.; Greischel, A.; Roth, W. Concentration-dependent plasma protein binding of the novel dipeptidyl peptidase 4 inhibitor BI 1356 due to saturable binding to its target in plasma of mice, rats and humans (2009), J. Pharm. Pharmacol., 61, 55-62.
[Thomas 2008] Thomas, L.; Eckhardt, M.; Langkopf, E.; Tadayyon, M.; Himmelsbach, F.; Mark, M. (R)-8-(3-amino-piperidin-1-yl)-7-but-2-ynyl-3-methyl-1-(4-methyl-quinazolin-2-ylmethyl)-3,7-dihydro-purine-2,6-dione (BI 1356), a novel xanthine-based dipeptidyl peptidase 4 inhibitor, has a superior potency and longer duration of action compared with oth (2008), J. Pharmacol. Exp. Ther., 325, 175-182.
[Kuehlmann 2009] Kuehlmann, U.C.; Chwieralski, C.E.; van den Brule, S.; Roecken, C.; Reinhold, D.; Welte, T.; Buehling, F. Modulation of cytokine production and silica-induced lung fibrosis by inhibitors of aminopeptidase N and of dipeptidyl peptidase-IV-related proteases (2009), Life Sci., 84, 1-11.
[Yilmaz 2009] Yilmaz, Y.; Atug, O.; Yonal, O.; Duman, D.; Ozdogan, O.; Imeryuz, N.; Kalayci, C. Dipeptidyl peptidase IV inhibitors: therapeutic potential in nonalcoholic fatty liver disease (2009), Med. Sci. Monit., 15, HY1-HY5.
[Someya 2008] Someya, Y.; Tahara, A.; Nakano, R.; Matsuyama-Yokono, A.; Nagase, I.; Fukunaga, Y.; Takasu, T.; Hayakawa, M.; Shibasaki, M. Pharmacological profile of ASP8497, a novel, selective, and competitive dipeptidyl peptidase-IV inhibitor, in vitro and in vivo (2008), Naunyn Schmiedebergs Arch. Pharmacol., 377, 209-217.
[Ahren 2008b] Ahren, B. Novel combination treatment of type 2 diabetes DPP-4 inhibition + metformin (2008), Vasc. Health Risk Manag., 4, 383-394.
[Nordhoff 2009b] Nordhoff, S.; Lopez-Canet, M.; Hoffmann-Enger, B.; Bulat, S.; Cerezo-Galvez, S.; Hill, O.; Rosenbaum, C.; Rummey, C.; Thiemann, M.; Matassa, V.G.; Edwards, P.J.; Feurer, A. From lead to preclinical candidate: optimization of beta-homophenylalanine based inhibitors of dipeptidyl peptidase IV (2009), Bioorg. Med. Chem. Lett., 19, 4818-4823.
[Boehringer 2010] Boehringer, M.; Fischer, H.; Hennig, M.; Hunziker, D.; Huwyler, J.; Kuhn, B.; Loeffler, B.M.; Luebbers, T.; Mattei, P.; Narquizian, R.; Sebokova, E.; Sprecher, U.; Wessel, H.P. Aryl- and heteroaryl-substituted aminobenzo[a]quinolizines as dipeptidyl peptidase IV inhibitors (2010), Bioorg. Med. Chem. Lett., 20, 1106-1108.
[Yeh 2010] Yeh, T.K.; Tsai, T.Y.; Hsu, T.; Cheng, J.H.; Chen, X.; Song, J.S.; Shy, H.S.; Chiou, M.C.; Chien, C.H.; Tseng, Y.J.; Huang, C.Y.; Yeh, K.C.; Huang, Y.L.; Huang, C.H.; Huang, Y.W.; Wang, M.H.; Tang, H.K.; Chao, Y.S.; Chen, C.T.; Jiaang, W.T. (2S,4S)-1-[2-(1,1-dimethyl-3-oxo-3-pyrrolidin-1-yl-propylamino)acetyl]-4-fluoro-pyrrolidine-2-carbonitrile: a potent, selective, and orally bioavailable dipeptide-derived inhibitor of dipeptidyl peptidase IV (2010), Bioorg. Med. Chem. Lett., 20, 3596-3600.
[Lim 2009] Lim, K.S.; Cho, J.Y.; Kim, B.H.; Kim, J.R.; Kim, H.S.; Kim, D.K.; Kim, S.H.; Yim, H.J.; Lee, S.H.; Shin, S.G.; Jang, I.J.; Yu, K.S. Pharmacokinetics and pharmacodynamics of LC15-0444, a novel dipeptidyl peptidase IV inhibitor, after multiple dosing in healthy volunteers (2009), Br. J. Clin. Pharmacol., 68, 883-890.
[Kajiyama 2010] Kajiyama, H.; Shibata, K.; Ino, K.; Mizutani, S.; Nawa, A.; Kikkawa, F. The expression of dipeptidyl peptidase IV (DPPIV/CD26) is associated with enhanced chemosensitivity to paclitaxel in epithelial ovarian carcinoma cells (2010), Cancer Sci., 101, 347-354.
[Wang 2009] Wang, L.; Zhang, B.; Ji, J.; Li, B.; Yan, J.; Zhang, W.; Wu, Y.; Wang, X. Synthesis and evaluation of structurally constrained imidazolidin derivatives as potent dipeptidyl peptidase IV inhibitors (2009), Eur. J. Med. Chem., 44, 3318-3322.
[Al-masri 2009] Al-masri, I.M.; Mohammad, M.K.; Tahaa, M.O. Inhibition of dipeptidyl peptidase IV (DPP IV) is one of the mechanisms explaining the hypoglycemic effect of berberine (2009), J. Enzyme Inhib. Med. Chem., 24, 1061-1066.
[Diez-Torrubia 2010] Diez-Torrubia, A.; Garcia-Aparicio, C.; Cabrera, S.; De Meester, I.; Balzarini, J.; Camarasa, M.J.; Velazquez, S. Application of the dipeptidyl peptidase IV (DPPIV/CD26) based prodrug approach to different amine-containing drugs (2010), J. Med. Chem., 53, 559-572.
[Jiang 2010] Jiang, Y.K. Molecular docking and 3D-QSAR studies on beta-phenylalanine derivatives as dipeptidyl peptidase IV inhibitors (2010), J. Mol. Model., 16, 1239-1249.
[Xu 2010] Xu, F.; Corley, E.; Zacuto, M.; Conlon, D.A.; Pipik, B.; Humphrey, G.; Murry, J.; Tschaen, D. Asymmetric synthesis of a potent, aminopiperidine-fused imidazopyridine dipeptidyl peptidase IV inhibitor (2010), J. Org. Chem., 75, 1343-1353.
[Wu 2012] Wu, W.; Liu, Y.; Milo, L.J.; Shu, Y.; Zhao, P.; Li, Y.; Woznica, I.; Yu, G.; Sanford, D.G.; Zhou, Y.; Poplawski, S.E.; Connolly, B.A.; Sudmeier, J.L.; Bachovchin, W.W.; Lai, J.H. 4-Substituted boro-proline dipeptides: synthesis, characterization, and dipeptidyl peptidase IV, 8, and 9 activities (2012), Bioorg. Med. Chem. Lett., 22, 5536-5540.
[Lam 2012] Lam, B.; Zhang, Z.; Stafford, J.A.; Skene, R.J.; Shi, L.; Gwaltney, S.L. Structure-based design of pyridopyrimidinediones as dipeptidyl peptidase IV inhibitors (2012), Bioorg. Med. Chem. Lett., 22, 6628-6631.